Kinetic measurements of one enzymatic reaction
Bacillus subtilis: enzyme, mdxE (O06989). Source: Maltose and maltodextrin utilization by Bacillus subtilis (PMID 16707683).
  forward direction

Reaction: Maltotetraose + MdxE <-> MdxE-ligand complex (SABIO-RK)